A drug

## Properties
* Formula: C24H32ClN5O2
* Exact mass: 457.2245
* Mol weight: 457.99

## Efficacy
* Antineoplastic, AKT serine/threonine kinase inhibitor

## Targets
* AKT (PKB)

## Pathways of the targets
* PI3K-Akt signaling pathway (hsa04151)
* Pathways in cancer (hsa05200)

The drug described above: Ipatasertib (USAN/INN)
KEGG drug D10641

## Classification
* Target-based classification of drugs > Protein kinases > Serine/threonine kinases > AGC group > AKT (PKB)

## Comment
* Chemical structure group: DG02851

## Cross-references
* CAS: 1001264-89-6
* PubChem: 254741602
* PDB-CCD: 0RF[PDBj]
